XAB2 (XPA binding protein 2)
Signalling relations curated in SPIKE. Organism: Homo sapiens.

Upstream: ERCC8 activates (+) XAB2 by physical interaction [Nakatsu 2000, PMID 10944529]
Upstream: ERCC6 activates (+) XAB2 by physical interaction [Nakatsu 2000, PMID 10944529]
Interacts with: XPA (Y2H) [PMID 10944529]; POLR2A (Y2H) [PMID 10944529, 16916636]; GLIS2 (Y2H) [PMID 17289029]; ERCC8 (Y2H) [PMID 10944529, 17145710]; RNAPIIo [PMID 16916636, 17981804]; CACHD1 (Y2H) [PMID 12421765, 17145710]; ERCC6 (Y2H) [PMID 10944529, 17145710]; RNA polymerase II (IP) [PMID 10944529]; PPIE (IP) [PMID 16189514]; HSPA9 [PMID 10944529]